Pathway: biotin biosynthesis
Organism: Thermus thermophilus (strain ATCC 27634 / DSM 579 / HB8)

Class: Cofactor biosynthesis

Member: 8-amino-7-oxononanoate synthase/2-amino-3-ketobutyrate coenzyme A ligase, gene TTHA1582, UniProt Q5SHZ8, EC 2.3.1.29, 2.3.1.47
  6-carboxyhexanoyl-[ACP] + L-alanine + H(+) = (8S)-8-amino-7-oxononanoate + holo-[ACP] + CO2 [RHEA:42288] PMID:18071260
  glycine + acetyl-CoA = (2S)-2-amino-3-oxobutanoate + CoA [RHEA:20736] PMID:18071260
  Cofactors: pyridoxal 5'-phosphate
  Function: Catalyzes the decarboxylative condensation of pimeloyl-[acyl-carrier protein] and L-alanine to produce 8-amino-7-oxononanoate (AON), [acyl-carrier protein], and carbon dioxide (By similarity). Can also use pimeloyl-CoA instead of pimeloyl-ACP as substrate. It also converts 2-amino-3-ketobutyrate and CoA to glycine and acetyl-CoA. Activity is also observed with the following combinations of substrates: acetyl-CoA and either L-alanine or L-serine, pimeloyl-CoA and either glycine or L-serine, and palmitoyl-CoA with L-alanine.

Sub-pathway: biotin from 7,8-diaminononanoate
Step 2 of 2: Biotin synthase, gene bioB (TTHA0607), UniProt Q5SKN6, EC 2.8.1.6
  (4R,5S)-dethiobiotin + (sulfur carrier)-SH + 2 reduced [2Fe-2S]-[ferredoxin] + 2 S-adenosyl-L-methionine = (sulfur carrier)-H + biotin + 2 5'-deoxyadenosine + 2 L-methionine + 2 oxidized [2Fe-2S]-[ferredoxin] [RHEA:22060]
  Cofactors: [4Fe-4S] cluster, [2Fe-2S] cluster
  Function: Catalyzes the conversion of dethiobiotin (DTB) to biotin by the insertion of a sulfur atom into dethiobiotin via a radical-based mechanism.
  Evidence for the pathway: by sequence model
